Organism: Homo sapiens
Source: CORUM
Cell line: HeLa cell nuclear extracts
Purification: ion exchange chromatography
Reference: PMID 9450929

Subunits (2):
- SUPT4H1 (SPT4 homolog, DSIF elongation factor subunit): Transcription elongation factor SPT4
- SUPT5H (SPT5 homolog, DSIF elongation factor subunit): Transcription elongation factor SPT5

Complex: DSIF complex (DRB sensitivity-inducing factor complex)
The DSIF complex regulates RNA polymerase II processivity.
Functions: protein binding; nucleus; DNA-templated transcription elongation; negative regulation of DNA-templated transcription; regulation of binding
